The pervasive and modifiable role of iron on the development of AD
Getting the iron out: Phlebotomy for Alzheimer’s disease?. Barney E. Dwyer, et al. Med Hypotheses. ;72(5):504-509. PMC2732125, Fig. 1

The pervasive and modifiable role of iron on the development of AD. The most widely accepted theories of AD causation implicate four significant changes: (1) Aβ accumulation, (2) tau hyperphosphorylation and development of neurofibrillary pathology, (3) oxidative stress and free radical damage in vulnerable neurons, and (4) expression of cell cycle proteins in post-mitotic neurons. Age-related increase in stored iron is at the apex of a pathophysiological cascade that could promote these critical changes by increasing the risk for diabetes and cardiovascular disease, two common medical conditions associated with increased risk for AD, and by expanding the pool of redox active iron (LIP) in brain cells. Insulin resistance syndrome and T2DM could increase Aβ accumulation because hyperinsulinemia modifies Aβ metabolism and glycation reactions alter Aβ aggregation [,]. Cardiovascular disease causing cerebral hypoperfusion and tissue hypoxia could be a cause of mitochondrial damage and dysfunction that results in increased generation of reactive oxygen species including hydrogen peroxide [,]. Increased redox active iron due to increased iron availability and impaired iron storage/detoxification could exacerbate Fenton reaction-mediated oxidative stress and free radical damage to essential cell components. Moreover, mitochondria are both a source of reactive oxygen species and a target of reactive oxygen-mediated oxidative stress, so a vicious circle could develop leading to increased mitochondrial damage and dysfunction. Iron-mediated oxidative stress, perhaps in association with cell signaling disturbances, could promote increased phosphorylation of microtubule-associated protein tau and expression of cell cycle proteins in post-mitotic neurons [–]. The figure also depicts a novel pathway by which iron could potentially regulate Aβ accumulation. Expression of furin, a subtilisin-like proprotein convertase that stimulates α-secretase activity, is decreased in AD brain, and brain from Tg2576 AD-transgenic mice []. Silvestri and Camaschella [] proposed that iron-mediated decrease of furin protein and α-secretase activity in AD brain, and iron-mediated increase in APP expression [], could favor the accumulation of Aβ. The figure does not presume to be an exhaustive review of how AD-related pathology develops, and indeed, does not depict other potentially important developments such as neuroinflammation. Our intent is to highlight potential linkage between increased body iron stores and some potentially important pathophysiological changes in AD that would possibly respond to iron reduction by calibrated phlebotomy.
